Signaling by MAP2K mutants

Organism: Homo sapiens
Source: Reactome R-HSA-9652169

Activating mutations in MAP2K1 and MAP2K2, the genes encoding MEK1 and MEK2, have been identified at low frequency in a variety of cancers as well as in germline diseases such as Noonan syndrome, cardiofaciocutaneous syndromes and other RASopathies (reviewed in Samatar and Poulikakos, 2014; Bezniakow et al, 2014; Rauen, 2013).
Evidence (PubMed): 25182392, 25435214, 23875798

Part of: Oncogenic MAPK signaling

Steps:

(1) MAP2K mutants constitutively phosphorylate MAPKs
Inputs: MAPKs + 2 ATP
Outputs: p-T,Y MAPKs + 2 ADP
Takes place in: cytosol
Catalyst: MAP2K1 and MAP2K2 mutants, protein serine/threonine kinase activity (EC 2.7.11.-)
Although they occur at much lower frequently than mutations in upstream components of the RAS signaling pathway, activating mutations in MAP2K proteins, encoding MEK1 and MEK2, have been identified in a number of cancers and germline disorders (Marks et al, 2008; Murugan et al, 2009). These mutations cluster in the N-terminal autoinhibitory domain or in the catalytic domain and lead to constitutively active forms of the proteins that phosphorylate MAPK1 and MAPK2 (ERK2 and ERK1) independent of upstream signaling (Nikolaev et al, 2011; Rodriguez-Viciana and Rauen, 2008; Borttoff et al, 1995; Marks et al, 2008; Estep et al, 2007; Van Allen et al, 2014; Chen et al, 2014; Wagle et al, 2011; Waterfall et al, 2014; Rauen et al, 2010; reviewed in Samatar and Poulikakos, 2014; Rauen, 2013; Bezniakow et al, 2014).
Where:
  MAPKs = any of MAPK1, MAPK3
  p-T,Y MAPKs = any of p-T202,Y204-MAPK3, p-T185,Y187-MAPK1
  p-T202,Y204-MAPK3: with O-phospho-L-threonine at 202, O4'-phospho-L-tyrosine at 204
  p-T185,Y187-MAPK1: with O-phospho-L-threonine at 185, O4'-phospho-L-tyrosine at 187
  MAP2K1 and MAP2K2 mutants = any of MAP2K1 F53L dimer, MAP2K1 F53S dimer, MAP2K1 Q56P dimer, MAP2K1 K57N dimer, MAP2K1 V60E dimer, MAP2K1 D67N dimer, MAP2K1 C121S dimer, MAP2K1 P124S dimer, MAP2K1 G128V dimer, MAP2K1 Y130C dimer, MAP2K2 Y134C dimer, MAP2K1 E203K dimer, MAP2K2 V35M dimer, MAP2K2 L46F dimer, MAP2K2 F57C dimer, MAP2K2 C125S dimer, MAP2K2 N126D dimer, MAP2K2 P128Q dimer, MAP2K1 F53C dimer, MAP2K1 F53V dimer, MAP2K1 F53Y dimer, MAP2K1 K57T dimer, MAP2K1 D67Y dimer, MAP2K1 P124L dimer, MAP2K1 P124Q dimer, MAP2K1 G128D dimer, MAP2K1 L42_K57del dimer
  MAP2K1 F53L dimer = complex of 2 MAP2K1 F53L
  MAP2K1 F53S dimer = complex of 2 MAP2K1 F53S
  MAP2K1 Q56P dimer = complex of 2 MAP2K1 Q56P
  MAP2K1 K57N dimer = complex of 2 MAP2K1 K57N
  MAP2K1 V60E dimer = complex of 2 MAP2K1 V60E
  MAP2K1 D67N dimer = complex of 2 MAP2K1 D67N
  MAP2K1 C121S dimer = complex of 2 MAP2K1 C121S
  MAP2K1 P124S dimer = complex of 2 MAP2K1 P124S
  MAP2K1 G128V dimer = complex of 2 MAP2K1 G128V
  MAP2K1 Y130C dimer = complex of 2 MAP2K1 Y130C
  MAP2K2 Y134C dimer = complex of 2 MAP2K2 Y134C
  MAP2K1 E203K dimer = complex of 2 MAP2K1 E203K
  MAP2K2 V35M dimer = complex of 2 MAP2K2 V35M
  MAP2K2 L46F dimer = complex of 2 MAP2K2 L46F
  MAP2K2 F57C dimer = complex of 2 MAP2K2 F57C
  MAP2K2 C125S dimer = complex of 2 MAP2K2 C125S
  MAP2K2 N126D dimer = complex of 2 MAP2K2 N126D
  MAP2K2 P128Q dimer = complex of 2 MAP2K2 P128Q
  MAP2K1 F53C dimer = complex of 2 MAP2K1 F53C
  MAP2K1 F53V dimer = complex of 2 MAP2K1 F53V
  MAP2K1 F53Y dimer = complex of 2 MAP2K1 F53Y
  MAP2K1 K57T dimer = complex of 2 MAP2K1 K57T
  MAP2K1 D67Y dimer = complex of 2 MAP2K1 D67Y
  MAP2K1 P124L dimer = complex of 2 MAP2K1 P124L
  MAP2K1 P124Q dimer = complex of 2 MAP2K1 P124Q
  MAP2K1 G128D dimer = complex of 2 MAP2K1 G128D
  MAP2K1 L42_K57del dimer = complex of 2 MAP2K1 L42_K57del
  MAP2K1 L42_K57del: with Deletion of residues 42 to 57
Evidence (PubMed): 18060073, 24241536, 25435214, 18632602, 24265153, 21383288, 25182392, 23875798, 22197931, 18413255, 25049390, 20358587, 7651428

Genes (4): MAP2K1, MAP2K2, MAPK1, MAPK3